Target: VSTM2L
Organism: Homo sapiens
Identifier: Q96N03
Protein name: V-set and transmembrane domain-containing protein 2-like protein

Regulation collected from pathway and interaction resources:
1. Binding partners, no direction known: ATXN1 [HPRD, IntAct, SPIKE; PMID 16713569, 32814053]

Intercellular roles and location: adhesion, cell adhesion, ecm, intracellular, plasma membrane, secreted